ARFIP1 (Homo sapiens): relations recorded in Comparative Toxicogenomics Database
Pathway Commons computed the links between genes from records about chemicals. Many just mean that two genes share a chemical or a treatment in the cited papers.

ARFIP1 has its expression controlled by FGF2 [PMID 37664457]; NOG [PMID 27188386].
ARFIP1 has its state changed by AQP7 [PMID 11972053, 32406909]; AQP9 [PMID 11972053, 19341753, 32406909]; AS3MT [PMID 28537708, 32406909]; CTSL [PMID 23968587, 32406909]; GSTO1 [PMID 16930657, 32406909]; PNP [PMID 12928150, 19248796, 32406909]; SLCO1B1 [PMID 16479312, 32406909].
ARFIP1 is affected by 1-nitropyrene [PMID 19041380]; 2,2',4,4'-Tetrabromodiphenyl ether [PMID 31675489]; 2,4-dibromophenyl 2,4,6-tribromophenyl ether [PMID 31675489]; 3,3',5,5'-tetrabromobisphenol A [PMID 31675489]; Arsenic Trioxide [PMID 20458559]; Bisphenol B [PMID 34186270]; FR900359 [PMID 37730182]; acrolein [PMID 32699268]; alpha-pinene [PMID 32699268]; aristolochic acid A [PMID 33212167]; arsenite(3-) [PMID 32406909]; benzo[a]pyrene diol epoxide I [PMID 19150397]; bisphenol A [PMID 31601247, 31675489]; bisphenol F [PMID 34186270]; caffeine [PMID 35688186]; copper(II) sulfate [PMID 19549813]; decabromodiphenyl ether [PMID 31675489]; diazinon [PMID 22964155]; dicrotophos [PMID 28302478]; dorsomorphin [PMID 27188386]; fulvestrant [PMID 31601247]; geldanamycin [PMID 26705709]; ivermectin [PMID 32959892]; nickel atom [PMID 23195993]; ozone [PMID 32699268].
ARFIP1 is affected by trichostatin A [PMID 24935251, 26272509, 27188386]; valproic acid [PMID 29154799]; volatile organic compound [PMID 32699268].
ARFIP1 is in a complex with G3BP1.